MNXR114347: palmitoleoyl-CoA,ferrocytochrome b5:oxygen oxidoreductase (12,13 cis-dehydrogenating)

Reaction: (9Z,12Z)-hexadecadienoyl-CoA + 2 Ferricytochrome b5 + 2 H2O = (9Z)-hexadecenoyl-CoA + 2 Ferrocytochrome b5 + O2
Not balanced or not checked.
Compounds:
- (9Z,12Z)-hexadecadienoyl-CoA (MNXM10467; chebi:76552), C37H58N7O17P3S, charge -4, SMILES CCC/C=C\C/C=C\CCCCCCCC(=O)SCCNC(=O)CCNC(=O)[C@H](O)C(C)(C)COP(=O)([O-])OP(=O)([O-])OC[C@H]1O[C@@H](N2C=NC3=C2N=CN=C3N)[C@H](O)[C@@H]1OP(=O)([O-])[O-]
- Ferricytochrome b5 (MNXM726598; keggC:C00996)
- H2O (WATER; mnx:WATER), H2O, charge 0, SMILES [H]O[H]
- (9Z)-hexadecenoyl-CoA (MNXM1364251; chebi:61540), C37H60N7O17P3S, charge -4, SMILES CCCCCC/C=C\CCCCCCCC(=O)SCCNC(=O)CCNC(=O)[C@H](O)C(C)(C)COP(=O)([O-])OP(=O)([O-])OC[C@H]1O[C@@H](N2C=NC3=C2N=CN=C3N)[C@H](O)[C@@H]1OP(=O)([O-])[O-]
- Ferrocytochrome b5 (MNXM726616; keggC:C00999)
- O2 (MNXM735438; chebi:15379), O2, charge 0, SMILES O=O
EC numbers: 1.14.19.6 (acyl-CoA (9+3)-desaturase)

The same reaction in each source database:
- KEGG R11044 (palmitoleoyl-CoA,ferrocytochrome b5:oxygen oxidoreductase (12,13 cis-dehydrogenating)): Palmitoleoyl-CoA + 2 Ferrocytochrome b5 + Oxygen + 2 H+ <=> (9Z,12Z)-Hexadeca-9,12-dienoyl-CoA + 2 Ferricytochrome b5 + 2 H2O
